MNXR171605: reaction in the MetaNetX namespace

Reaction: reduced [NADPH--hemoprotein reductase] (MNXM1090405) + O2 (MNXM735438) + (2S)-naringenin (MNXM738152) = oxidized [NADPH--hemoprotein reductase] (MNXM1090406) + (S)-eriodictyol (MNXM1326) + H2O (WATER)
Not balanced or not checked.

The same reaction in each source database:
- Rhea 61096: (2S)-naringenin + reduced [NADPH--hemoprotein reductase] + O2 = (S)-eriodictyol + oxidized [NADPH--hemoprotein reductase] + H2O + H(+)
